FUNDC2 (Homo sapiens): relations recorded in Comparative Toxicogenomics Database
Pathway Commons computed the links between genes from records about chemicals. Many just mean that two genes share a chemical or a treatment in the cited papers.

FUNDC2 is affected by 4,4'-sulfonyldiphenol [PMID 34186270]; CGP 52608 [PMID 28238834]; FR900359 [PMID 37730182]; aflatoxin B1 [PMID 27153756]; amiodarone [PMID 19774075]; atrazine [PMID 22378314]; benzo[a]pyrene [PMID 27901495]; bisphenol A [PMID 34186270]; bisphenol F [PMID 34186270]; copper(II) sulfate [PMID 19549813]; doxorubicin [PMID 29803840]; nickel sulfate [PMID 22714537]; paracetamol [PMID 25704631]; permethrin [PMID 37047231]; potassium chromate [PMID 22714537]; valproic acid [PMID 23179753].
FUNDC2 is in a complex with RORA.